A KEGG ortholog group

Functional classification
- KEGG Orthology (KO) > Brite Hierarchies > Protein families: genetic information processing > Messenger RNA biogenesis
- Messenger RNA biogenesis > Eukaryotic type > mRNA surveillance and transport factors > Transport factors > TREX-2 complex

Name of this ortholog: nuclear mRNA export protein SAC3
KEGG ortholog K23719
Symbol: SAC3

Genes in model organisms
- Saccharomyces cerevisiae (budding yeast): SAC3
- Arabidopsis thaliana (thale cress): SAC3B, SAC3C
- Schizosaccharomyces pombe (fission yeast): sac3, sac32

Cross-references
- COG: COG5079
- TC: 3.A.22.1

References
- Bauer A and Kolling R. Characterization of the SAC3 gene of Saccharomyces cerevisiae. PMID:8873450
